Organism: Bdellovibrio bacteriovorus (strain ATCC 15356 / DSM 50701 / NCIMB 9529 / HD100)

Sub-pathway: 3-deoxy-D-manno-octulosonate from D-ribulose 5-phosphate
Step 2 of 3: 2-dehydro-3-deoxyphosphooctonate aldolase, gene kdsA (Bd2255), UniProt P61653, EC 2.5.1.55
  D-arabinose 5-phosphate + phosphoenolpyruvate + H2O = 3-deoxy-alpha-D-manno-2-octulosonate-8-phosphate + phosphate [RHEA:14053]
  Location: Cytoplasm
  Evidence for the pathway: by sequence model

Pathway: 3-deoxy-D-manno-octulosonate biosynthesis (carbohydrate biosynthesis) in Bdellovibrio bacteriovorus (strain ATCC 15356 / DSM 50701 / NCIMB 9529 / HD100).
